Biosynthetic route of capsaicin and capsiate
Capsaicinoids and capsinoids of chilli pepper as feed additives in livestock production: Current and future trends. Vanesa Gutiérrez-Chávez, et al. Anim Nutr. 2025 Sep;22(NA). PMC12396256, F5

Biosynthetic route of capsaicin and capsiate. Capsaicin and capsiate are synthesized from vanillin. A mutation in the pAMT gene redirects the biosynthetic pathway toward capsiate production instead of capsaicin. CAD = cinnamyl alcohol dehydrogenase; CS = capsaicin synthase; pAMT = putative aminotransferase; Pun1 = pungency 1

Possible Homo sapiens genes, matched automatically to the figure's text: CS, CAD
